MNXR177601: RXN-9903.c

Reaction: cis-2-methyl-4-carboxylatomethylenebut-2-en-1,4-olide (MNXM14289) + chloride (MNXM735978) = (2Z,4E)-4-chloro-2-methylmuconate (MNXM6871)
Mass and charge balanced.
Compounds:
- cis-2-methyl-4-carboxylatomethylenebut-2-en-1,4-olide (MNXM14289; chebi:231642), C7H5O4, charge -1, SMILES CC1=C/C(=C\C(=O)[O-])OC1=O
- chloride (MNXM735978; chebi:17996), Cl, charge -1, SMILES [Cl-]
- (2Z,4E)-4-chloro-2-methylmuconate (MNXM6871; chebi:231610), C7H5ClO4, charge -2, SMILES C/C(=C/C(Cl)=C\C(=O)[O-])C(=O)[O-]

The same reaction in each source database:
- ModelSEED rxn25922 (RXN-9903.c): 4-chloro-2-methyl-cis,cis-muconate = Cl- + 2-methyl-cis-dienelactone
